One subsystem of Curated model of A. baumannii ATCC 19606 (BioModels MODEL2406250008), a genome-scale metabolic model of Acinetobacter baumannii ATCC 19606 = CIP 70.34 = JCM 6841: 38 reactions and 25 genes.

- UDP + ATP <=> UTP + ADP in the cytoplasm. ATP:UDP phosphotransferase (EC 2.7.4.6), encoded by PROKKA_00620.
- ATP + UTP + Ammonia => ADP + Orthophosphate + CTP in the cytoplasm. UTP:ammonia ligase (ADP-forming) (EC 6.3.4.2), encoded by PROKKA_02734.
- CDP + ATP <=> CTP + ADP in the cytoplasm. ATP:CDP phosphotransferase (EC 2.7.4.6), encoded by PROKKA_00620.
- CTP + H2O => UTP + Ammonia in the cytoplasm. CTP aminohydrolase (EC 6.3.4.2), encoded by PROKKA_00410.
- UTP + L-Glutamine + ATP + H2O => L-Glutamate + CTP + ADP + Orthophosphate in the cytoplasm. UTP:L-glutamine amido-ligase (ADP-forming) (EC 6.3.4.2), encoded by PROKKA_02734.
- UTP + H2O => UMP + Diphosphate in the cytoplasm. Uridine triphosphate pyrophosphohydrolase (EC 3.6.1.8, 3.6.1.19), encoded by PROKKA_00561.
- ATP + UMP => ADP + UDP in the cytoplasm. ATP:UMP phosphotransferase (EC 2.7.4.4, 2.7.4.14, 2.7.4.22), encoded by PROKKA_03086 or PROKKA_02648.
- UMP + H2O => Uridine + Orthophosphate in the cytoplasm. uridine 5'-monophosphate phosphohydrolase (EC 3.1.3.5), encoded by PROKKA_02917 or PROKKA_02138 or PROKKA_02874.
- CMP + H2O => Cytidine + Orthophosphate in the cytoplasm. cytidine-5'-monophosphate phosphohydrolase (EC 3.1.3.5, 3.1.3.91), encoded by PROKKA_02917 or PROKKA_02138 or PROKKA_02874.
- CMP + ATP => ADP + CDP in the cytoplasm. ATP:CMP phosphotransferase (EC 2.7.4.14, 2.7.4.25), encoded by PROKKA_03086.
- CDP + Thioredoxin => dCDP + Thioredoxin disulfide + H2O in the cytoplasm. 2'-Deoxycytidine diphosphate:oxidized-thioredoxin 2'-oxidoreductase (EC 1.17.4.1), encoded by PROKKA_00449 and PROKKA_00451.
- Thioredoxin disulfide + NADPH + H+ => Thioredoxin + NADP+ in the cytoplasm. NADPH:oxidized-thioredoxin oxidoreductase (EC 1.8.1.9), encoded by PROKKA_00102.
- UDP + Thioredoxin => Thioredoxin disulfide + dUDP + H2O in the cytoplasm. 2'-Deoxyuridine 5'-diphosphate:oxidized-thioredoxin 2'-oxidoreductase (EC 1.17.4.1), encoded by PROKKA_00449 and PROKKA_00451.
- ATP + dUMP <=> ADP + dUDP in the cytoplasm. ATP:dUMP phosphotransferase (EC 2.7.4.4, 2.7.4.9), encoded by PROKKA_02041.
- dUDP + ATP <=> dUTP + ADP in the cytoplasm. ATP:dUDP phosphotransferase (EC 2.7.4.6), encoded by PROKKA_00620.
- dUTP + H2O => dUMP + Diphosphate in the cytoplasm. dUTP nucleotidohydrolase (EC 3.6.1.19, 3.6.1.23), encoded by PROKKA_00561 or PROKKA_00113.
- Dihydrofolate + dTMP <=> dUMP + 5,10-Methylenetetrahydrofolate in the cytoplasm. 5,10-Methylenetetrahydrofolate:dUMP C-methyltransferase (EC 2.1.1.45), encoded by PROKKA_00669.
- H2O + dUMP <=> Orthophosphate + Deoxyuridine in the cytoplasm. 2'-deoxyuridine 5'-monophosphate phosphohydrolase (EC 3.1.3.5, 3.1.3.89), encoded by PROKKA_02874.
- Deoxyuridine + Orthophosphate <=> Uracil + 2-Deoxy-D-ribose 1-phosphate in the cytoplasm. deoxyuridine:orthophosphate 2-deoxy-D-ribosyltransferase (EC 2.4.2.1, 2.4.2.2, 2.4.2.3, 2.4.2.4), no gene assigned.
- Uracil + 5-Phospho-alpha-D-ribose 1-diphosphate => UMP + Diphosphate in the cytoplasm. UMP:diphosphate phospho-alpha-D-ribosyltransferase (EC 2.4.2.9), encoded by PROKKA_00431.
- dCMP + ATP <=> ADP + dCDP in the cytoplasm. ATP:dCMP phosphotransferase (EC 2.7.4.14, 2.7.4.25), encoded by PROKKA_03086.
- dCDP + ATP <=> dCTP + ADP in the cytoplasm. ATP:dCDP phosphotransferase (EC 2.7.4.6), encoded by PROKKA_00620.
- dCTP + H2O => dUTP + Ammonia in the cytoplasm. dCTP aminohydrolase (EC 3.5.4.13), encoded by PROKKA_00410.
- L-Glutamine + 2 ATP + HCO3- + H2O => L-Glutamate + Carbamoyl phosphate + 2 ADP + Orthophosphate in the cytoplasm. HCO3:L-glutamine amido-ligase (ADP-forming, carbamate-phosphorylating) (EC 6.3.5.5), encoded by PROKKA_01911 and PROKKA_01912.
- Carbamoyl phosphate + L-Aspartate => N-Carbamoyl-L-aspartate + Orthophosphate in the cytoplasm. carbamoyl-phosphate:L-aspartate carbamoyltransferase (EC 2.1.3.2), encoded by PROKKA_03444.
- N-Carbamoyl-L-aspartate <=> (S)-Dihydroorotate + H2O in the cytoplasm. (S)-dihydroorotate amidohydrolase (EC 3.5.2.3), encoded by PROKKA_03445 or PROKKA_00035.
- Pseudouridine 5'-phosphate + H2O => Uracil + D-Ribose 5-phosphate in the cytoplasm. Uracil hydro-lyase (adding D-ribose 5-phosphate;pseudouridine-5'-phosphate-forming) (EC 3.2.-.-, 4.2.1.70), encoded by PROKKA_02526.
- dTMP + H2O => Thymidine + Orthophosphate in the cytoplasm. thymidylate 5'-phosphohydrolase (EC 3.1.3.5, 3.1.3.35, 3.1.3.89), encoded by PROKKA_02917 or PROKKA_02138 or PROKKA_02874.
- Thymidine + Orthophosphate => Thymine + 2-Deoxy-D-ribose 1-phosphate in the cytoplasm. thymidine:phosphate deoxy-alpha-D-ribosyltransferase (EC 2.4.2.2, 2.4.2.4), no gene assigned.
- DNA 5-methylcytosine <=> Thymine + Ammonia in the cytoplasm. cytosine deaminase (EC 3.5.4.1), no gene assigned.
- dCMP + H2O => Deoxycytidine + Orthophosphate in the cytoplasm. 2'-deoxycytidine 5'-monophosphate phosphohydrolase (EC 3.1.3.5, 3.1.3.89), encoded by PROKKA_02917 or PROKKA_02138 or PROKKA_02874.
- Deoxycytidine + H+ => Deoxyuridine + Ammonia in the cytoplasm. deoxycytidine aminohydrolase (EC 3.5.4.5), no gene assigned.
- Orotate + 5-Phospho-alpha-D-ribose 1-diphosphate => Diphosphate + Orotidine 5'-phosphate in the cytoplasm. Orotidine-5'-phosphate:diphosphate phospho-alpha-D-ribosyl-transferase (EC 2.4.2.10), encoded by PROKKA_01240.
- Orotidine 5'-phosphate => CO2 + UMP in the cytoplasm. orotidine-5'-phosphate carboxy-lyase (UMP-forming) (EC 4.1.1.23), encoded by PROKKA_03082.
- dTMP + ATP <=> dTDP + ADP in the cytoplasm. ATP:dTMP phosphotransferase (EC 2.7.4.9, 2.7.4.12), encoded by PROKKA_02041.
- dTDP + ATP <=> dTTP + ADP in the cytoplasm. ATP:dTDP phosphotransferase (EC 2.7.4.6), encoded by PROKKA_00620.
- NADP+ + 3-Hydroxypropanoate <=> NADPH + H+ + 3-Oxopropanoate in the cytoplasm. 3-hydroxypropionate:NADP+ oxidoreductase (EC 1.1.1.298, 1.1.1.-), encoded by PROKKA_02055.
- DNA cytosine => Uracil + Ammonia in the cytoplasm. cytosine deaminase (EC 3.5.4.1), no gene assigned.

Genes: PROKKA_00620, PROKKA_03086, PROKKA_02648, PROKKA_02917, PROKKA_02138, PROKKA_02874, PROKKA_00410, PROKKA_02734, PROKKA_01911, PROKKA_01912, PROKKA_00561, PROKKA_03082, PROKKA_00431, PROKKA_02526, PROKKA_03444, PROKKA_01240, PROKKA_03445, PROKKA_00035, PROKKA_00102, PROKKA_00449, PROKKA_00451, PROKKA_02041, PROKKA_00113, PROKKA_00669, PROKKA_02055

Subsystem: Pyrimidine metabolism